Trinitrotoluene + 2 NADH + 2 H+ <=> 2-Hydroxylamino-4,6-dinitrotoluene + 2 NAD+ + H2O
KEGG reaction R08042

[Equation]
Trinitrotoluene + 2 NADH + 2 H+ <=> 2-Hydroxylamino-4,6-dinitrotoluene + 2 NAD+ + H2O

[Compounds]
* H2O (C00001, H2O)
* NAD+ (C00003, C21H28N7O14P2)
* NADH (C00004, C21H29N7O14P2)
* H+ (C00080, H)
* Trinitrotoluene (C16391, C7H5N3O6)
* 2-Hydroxylamino-4,6-dinitrotoluene (C16393, C7H7N3O5)

[Substrate-product pairs]
* NAD+ / NADH (RC00001)
* Trinitrotoluene / 2-Hydroxylamino-4,6-dinitrotoluene (RC00250)

[Pathways]
* Nitrotoluene degradation (map00633)
* Microbial metabolism in diverse environments (map01120)

[Enzymes]
* (EC 1.-.-.-)

[Orthologs]
* nitroreductase (nfsA, K10678): E. coli nfsA
* nitroreductase / dihydropteridine reductase (nfnB, nfsB, K10679): E. coli nfsB
* N-ethylmaleimide reductase (nemA, K10680): E. coli nemA

[Comment]
* nitroreductase
